Drug: Technetium Tc 99m albumin aggregated (USP)
KEGG drug D06023

Efficacy
* Diagnostic aid (lung imaging), Radioactive agent

Products
* DRAXIMAGE MAA (Jubilant DraxImage)

Comment
* Component of Macrotec kit (TN)
* Product: D06023<US>

Cross-references
* PubChem: 47207681
